Reaction: Bromobenzene-3,4-oxide + H2O = Bromobenzene-3,4-dihydrodiol
Mass and charge balanced.
Compounds:
- Bromobenzene-3,4-oxide (MNXM4494; chebi:34589), C6H5BrO, charge 0, SMILES BrC1=CC2OC2C=C1
- H2O (WATER; mnx:WATER), H2O, charge 0, SMILES [H]O[H]
- Bromobenzene-3,4-dihydrodiol (MNXM7136; chebi:34588), C6H7BrO2, charge 0, SMILES OC1C=CC(Br)=CC1O

The same reaction in each source database:
- KEGG: Bromobenzene-3,4-oxide + H2O <=> Bromobenzene-3,4-dihydrodiol
- ModelSEED: H2O + Bromobenzene-3,4-oxide = Bromobenzene-3,4-dihydrodiol
- VMH: Water + Bromobenzene-3,4-Oxide => Bromobenzene-3,4-Dihydrodiol

Names: bromobenzene-3,4-oxide hydrolase; R07071; microsomal epoxide hydrolase
EC numbers: 3.3.2.9 (microsomal epoxide hydrolase)
Source identifiers: KEGG R07071, ModelSEED rxn04874, VMH HMR_7042
MetaNetX MNXR110779
